EC 5.4.99.23: 23S rRNA pseudouridine1911/1915/1917 synthase (BRENDA)
Reaction: 23S rRNA uridine1911/uridine1915/uridine1917 = 23S rRNA pseudouridine1911/pseudouridine1915/pseudouridine1917
Class: Isomerases > Intramolecular transferases > Transferring other groups
Synonyms: pseudouridine synthase RluD, pseudouridine synthases RluD, RluD, RluD pseudouridine synthase, sfhB, YfiI, YfiL

Protein in Escherichia coli: studied in [Del Campo 2003, Gutgsell 2005, Leppik 2007, Huang 1998, Ejby 2007]; rluD (Q8X9F0) [Sivaraman 2004]; rluD (P33643) [Mizutani 2004, Wrzesinski 2000, Del Campo 2004, Vaidyanathan 2007, Raychaudhuri 1998, Gutgsell 2001]; rluD (P33643) (M15) [Leppik 2017]
Natural substrates and products in Escherichia coli: 23S rRNA uridine1911/uridine1915/uridine1917 -> 23S rRNA pseudouridine1911/pseudouridine1915/pseudouridine1917 [Del Campo 2003, Huang 1998, Mizutani 2004, Wrzesinski 2000, Del Campo 2004, Raychaudhuri 1998, Gutgsell 2001, Leppik 2017]; 23S rRNA uridine1911/uridine1915/uridine1917 -> 23S rRNA pseudouridine1911/pseudouridine1915/pseudouridine1917 (pseudouridine synthase RluD converts uridines at positions 1911, 1915, and 1917 of 23S rRNA to pseudouridines. These nucleotides are located in the functionally important helix-loop 69 of 23S rRNA. RluD is the only pseudouridine synthase that is required for normal growth in Escherichia coli) [Leppik 2007]; 23S rRNA uridine1911/uridine1915/uridine1917 -> 23S rRNA pseudouridine1911/pseudouridine1915/pseudouridine1917 (RluD is far more efficient in modifying uridine residues in helix 69 in structured 50S subunits, compared to free or synthetic 23S rRNA. It is suggested that pseudouridine modifications in helix 69 are made late in the assembly of 23S rRNA into mature 50S subunits) [Vaidyanathan 2007]
Substrates and products in Escherichia coli: 23S rRNA uridine1911/uridine1915/uridine1917 -> 23S rRNA pseudouridine1911/pseudouridine1915/pseudouridine1917 (pseudouridine synthase RluD converts uridines at positions 1911, 1915, and 1917 of 23S rRNA to pseudouridines. These nucleotides are located in the functionally important helix-loop 69 of 23S rRNA. RluD isomerizes uridine in vivo only at positions 1911, 1915, and 1917, regardless of the presence of uridine at other positions in the loop of helix 69 of 23S rRNA variants. Substitution of one uridine by cytosine has no effect on the conversion of others (i.e. formation of pseudouridines at positions 1911, 1915, and 1917 are independent of each other). The substrate specificity of the pseudouridine synthase RluD is analyzed in vivo by using 23S rRNA variants. A1916 is the only position in the loop of helix 69, where mutations affect the RluD specific pseudouridine formation) [Leppik 2007]; 23S rRNA uridine1911/uridine1915/uridine1917 -> 23S rRNA pseudouridine1911/pseudouridine1915/pseudouridine1917 (RluD is far more efficient in modifying uridine residues in helix 69 in structured 50S subunits, compared to free or synthetic 23S rRNA) [Vaidyanathan 2007]; 23S rRNA uridine1911/uridine1915/uridine1917 -> 23S rRNA pseudouridine1911/pseudouridine1915/pseudouridine1917 (the enzyme is responsible in vivo for synthesis of the three pseudouridines clustered in a stem-loop at positions 1911, 1915, and 1917 of 23S RNA) [Raychaudhuri 1998]; the recombinant chimeric enzyme mutant RluCD isomerizes many uridines of rRNA in a non-specific manner [Leppik 2017]
Function in Escherichia coli: malfunction (loss of the RluD protein and its product pseudouridine residues (pseudouridine1911, pseudouridine 1915 and pseudouridine 1917) in a deletion strain lacking the rluD gene. This strain exhibits defects in ribosome assembly, biogenesis, and function. Specifically, there is a deficit of 70S ribosomes, an increase in 50S and 30S subunits, and the appearance of new 62S (derived from the breakdown of unstable 70S ribosomes) and 39S particles (immature precursors of the 50S subunits). The defect in ribosome assembly and resulting growth phenotype of the mutant could be restored by expression of wild-type RluD and synthesis of C1911, C1915, and C1917 residues, but not by catalytically inactive mutant RluD proteins, incapable of pseudouridine formation) [Gutgsell 2005]; physiological function (pseudouridine synthase RluD converts uridines at positions 1911, 1915, and 1917 of 23S rRNA to pseudouridines. These nucleotides are located in the functionally important helix-loop 69 of 23S rRNA. RluD is the only pseudouridine synthase that is required for normal growth in Escherichia coli. RluD directed isomerization of uridines occurs as a late step during the assembly of the (50S) large ribosomal subunit) [Leppik 2007]; malfunction (yfiI-disrupted cells show a dramatic decrease in growth rate) [Huang 1998]; malfunction (a mutation that suppresses the growth defect of an rluD mutant localizes to prfB, which encodes peptide chain release factor RF2) [Ejby 2007]; physiological function (at least one of the three pseudouridine bases appears to have a function in termination of translation) [Ejby 2007]; evolution (the structure of RluD (a RluA family member) emphasizes that the RluA, RsuA, TruB, and TruA families of pseudouridine synthases arose by divergent evolution from a common ancestor) [Del Campo 2004]; physiological function (RluD is a ribosomal assembly factor that may be involved in the late stages of maturation of the large ribosomal subunit) [Vaidyanathan 2007]; malfunction (the absence of RluD results in severe growth inhibition. Both the absence of pseudouridine and the growth defect can be reversed by insertion of a plasmid carrying the rluD gene into the mutant cell, clearly linking both effects to the absence of RluD. Growth inhibition may be due to the lack of one or more of the 23S RNA pseudouridines made by this synthase since pseudouridines 1915 and 1917 are universally conserved and are located in proximity to the decoding center of the ribosome where they could be involved in modulating codon recognition) [Raychaudhuri 1998]
Function in Escherichia coli: malfunction (a truncation mutant of the gene for RluD (responsible for synthesis of 23S rRNA pseudouridines 1911, 1915, and 1917) blocks pseudouridine formation and inhibits growth. RluD mutants D139T and D139N are completely inactive in vivo and in vitro. In vivo, the growth defect can be completely restored by transformation of an RluD-inactive strain with plasmids carrying genes for RluD D139T or RluD D139N. Pseudouridine sequencing of the 23S rRNA from these transformed strains demonstrates the lack of these pseudouridines. Pseudoreversion is not responsible because transformation with empty vector under identical conditions does not alter the growth rate) [Gutgsell 2001]; malfunction (excessive pseudouridylation of 23S rRNA by the chimeric mutant RluCD reduces progression of ribosome assembly during early or middle stages. Modification of sites in 23S rRNA prevents ribosome assembly, interfering positions are located inside the ribosome, mapping. It is plausible that pseudouridines can cause RNA misfolding when present at non-native positions. Recombinant expression of RluCD protein itself inhibits ribosome assembly by binding to the precursor particles and blocking the assembly of r-proteins. The phenotypic effects are caused by the catalytic activity of the chimeric pseudouridine synthase RluCD, mechanism, overview. The excessive pseudouridines in rRNA species cause strong selection against 70S ribosome pool. Ribosome assembly defect causes degradation of unassembled rRNA and accumulation of small RNA fragments on the top of gradient) [Leppik 2017]
Variants in Escherichia coli: D139N (mutation completely blocks pseudouridine formation in vivo and in vitro. The mutant rluD gene produces a protein capable of complete reversal of the growth defect (of Escherichia coli mutant with a truncation in the rluD gene) without concomitant pseudouridine formation) [Gutgsell 2001]; D139T (mutation completely blocks pseudouridine formation in vivo and in vitro. The mutant rluD gene produces a protein capable of complete reversal of the growth defect (of Escherichia coli mutant with a truncation in the rluD gene) without concomitant pseudouridine formation) [Gutgsell 2001]; D139N (site-directed mutagenesis of the chimeric enzyme mutant RluCD, the mutant is catalytically inactive) [Leppik 2017]; construction of a chimeric pseudouridine synthase (RluCD) containing the N-terminal S4 domain of enzyme RluC (EC 5.4.99.24) and the C-terminal catalytic domain of enzyme RluD (EC 5.4.99.23). The chimeric mutant is able to introduce excessive pseudouridines into rRNA at non-native positions. The chimeric enzyme RluCD is used as a tool to study an effect of over-modification of rRNA on the ribosome biogenesis. Excessive pseudouridylation of 23S rRNA reduces progression of ribosome assembly during early or middle stages. A modification interference approach identifies the sites in 23S rRNA whose modification prevents ribosome assembly. It is plausible that pseudouridines can cause RNA misfolding when present at non-native positions. RluCD isomerizes many uridines of rRNA in a non-specific manner. Induction of the RluCD at the exponential growth phase leads to severe inhibition of translation while transcription is only slightly affected [Leppik 2017]
Subunits in Escherichia coli: monomer [Sivaraman 2004]; monomer (analytical ultracentrifugation sedimentation velocity experiments show that RluD is monomeric in solution) [Mizutani 2004]; x * 44000, SDS-PAGE [Wrzesinski 2000]
Molecular weight in Escherichia coli: 44000 Da (x * 44000, SDS-PAGE) [Wrzesinski 2000]
Temperature optimum in Escherichia coli: 37 °C (assay at) [Wrzesinski 2000]
Crystal structure in Escherichia coli: crystallization of selenomethionine-substituted RluD by the hanging-drop method, crystals diffract to 1.9 A and belong to space group P4(3)2(1)2, with unit cell parameters a = b = 75.14, c = 181.81 A [Del Campo 2003]; crystals of SeMet-labeled DELTARluD are obtained under oil by the microbatch method, crystal structure of the catalytic module of RluD (residues 68326, DELTARluD) refined at 1.8 A to a final R-factor of 21.8%. DELTARluD is a monomeric enzyme having an overall mixed alpha/beta fold. The DELTARluD molecule consists of two subdomains, a catalytic subdomain and C-terminal subdomain with the RNA-binding cleft formed by loops extending from the catalytic sub-domain. Comparison of the structure with other pseudouridine synthases [Sivaraman 2004]; crystals of full-length RluD are grown at 20°C using the hanging drop method. The S4 domain of RluD appears to be highly flexible or unfolded and is completely invisible in the electron density map [Mizutani 2004]; 2.0 A structure of the catalytic domain of RluD (residues 77326). The catalytic domain folds into a mainly antiparallel beta-sheet flanked by several loops and helices. A positively charged cleft that presumably binds RNA leads to the conserved Asp139. The RluD N-terminal S4 domain, connected by a flexible linker, is disordered in our structure. RluD is very similar in both catalytic domain structure and active site arrangement to the pseudouridine synthases RsuA, TruB, and TruA [Del Campo 2004]
Cloning in Escherichia coli: overexpressed in Escherichia coli [Huang 1998]; wild-type and mutant enzymes D139T and D139N are overexpressed from plasmids [Gutgsell 2001]; recombinant expression of chimeric enzyme mutants RluCD in Escherichia coli strains M15 of CD204, expression of chimeric pseudouridine synthase RluCD, under control of arabinose inducible araBAD promoter, interferes with ribosome formation in wild-type M15 strain and strain CD204 lacking RluC and RluD, while cells transformed with catalytically inactive RluCD (RluCD D139N) and empty vector (pQE60), used as a controls, represent a normal ribosomal profile in sucrose density gradient. Strain CD204 contains a mutant form of RF-2 (D131Y) that suppresses ribosome assembly defect caused by the deletion of the RluD. Strain rluD114 where yfiI (RluD) gene has been disrupted with Km cassette is used as a parent strain to construct strain CD204 [Leppik 2017]
Names used in Escherichia coli: RluD [Del Campo 2003, Sivaraman 2004, Gutgsell 2005, Leppik 2007, Mizutani 2004, Wrzesinski 2000, Del Campo 2004, Vaidyanathan 2007, Raychaudhuri 1998, Gutgsell 2001, Leppik 2017]; RluD pseudouridine synthase [Sivaraman 2004]; pseudouridine synthase RluD [Gutgsell 2005, Leppik 2007]; YfiI [Huang 1998]; pseudouridine synthases RluD [Mizutani 2004]; sfhB [Raychaudhuri 1998]; YfiL [Raychaudhuri 1998]; ribosomal large subunit pseudouridine synthase D (UniProt) [Leppik 2017]

Protein in Salmonella enterica: studied in [O’Connor 2011]
Function in Salmonella enterica: malfunction (deletion of the rluD gene in Salmonella enterica has negligible effects on growth, ribosomal subunit association, or stop codon readthrough) [O’Connor 2011]
Names used in Salmonella enterica: RluD [O’Connor 2011]

Natural substrates and products in Escherichia coli RluD: 23S rRNA uridine1911/uridine1915/uridine1917 -> 23S rRNA pseudouridine1911/pseudouridine1915/pseudouridine1917 [Del Campo 2003]

References:
[Del Campo 2003] Del Campo, M.; Ofengand, J.; Malhotra, A. Purification and crystallization of Escherichia coli pseudouridine synthase RluD (2003), Acta Crystallogr. Sect. D, 59, 1871-1873.
[Sivaraman 2004] Sivaraman, J.; Iannuzzi, P.; Cygler, M.; Matte, A. Crystal structure of the RluD pseudouridine synthase catalytic module, an enzyme that modifies 23S rRNA and is essential for normal cell growth of Escherichia coli (2004), J. Mol. Biol., 335, 87-101.
[Gutgsell 2005] Gutgsell, N.S.; Deutscher, M.P.; Ofengand, J. The pseudouridine synthase RluD is required for normal ribosome assembly and function in Escherichia coli (2005), RNA, 11, 1141-1152.
[Leppik 2007] Leppik, M.; Peil, L.; Kipper, K.; Liiv, A.; Remme, J. Substrate specificity of the pseudouridine synthase RluD in Escherichia coli (2007), FEBS J., 274, 5759-5766.
[Huang 1998] Huang, L.; Ku, J.; Pookanjanatavip, M.; Gu, X.; Wang, D.; Greene, P.J.; Santi, D.V. Identification of two Escherichia coli pseudouridine synthases that show multisite specificity for 23S RNA (1998), Biochemistry, 37, 15951-15957.
[Mizutani 2004] Mizutani, K.; Machida, Y.; Unzai, S.; Park, S.Y.; Tame, J.R. Crystal structures of the catalytic domains of pseudouridine synthases RluC and RluD from Escherichia coli (2004), Biochemistry, 43, 4454-4463.
[Wrzesinski 2000] Wrzesinski, J.; Bakin, A.; Ofengand, J.; Lane, B.G. Isolation and properties of Escherichia coli 23S-RNA pseudouridine 1911, 1915, 1917 synthase (RluD) (2000), IUBMB Life, 50, 33-37.
[Ejby 2007] Ejby, M.; Sorensen, M.A.; Pedersen, S. Pseudouridylation of helix 69 of 23S rRNA is necessary for an effective translation termination (2007), Proc. Natl. Acad. Sci. USA, 104, 19410-19415.
[Del Campo 2004] Del Campo, M.; Ofengand, J.; Malhotra, A. Crystal structure of the catalytic domain of RluD, the only rRNA pseudouridine synthase required for normal growth of Escherichia coli (2004), RNA, 10, 231-239.
[Vaidyanathan 2007] Vaidyanathan, P.P.; Deutscher, M.P.; Malhotra, A. RluD, a highly conserved pseudouridine synthase, modifies 50S subunits more specifically and efficiently than free 23S rRNA (2007), RNA, 13, 1868-1876.
[Raychaudhuri 1998] Raychaudhuri, S.; Conrad, J.; Hall, B.G.; Ofengand, J. A pseudouridine synthase required for the formation of two universally conserved pseudouridines in ribosomal RNA is essential for normal growth of Escherichia coli (1998), RNA, 4, 1407-1417.
[Gutgsell 2001] Gutgsell, N.S.; Del Campo, M.; Raychaudhuri, S.; Ofengand, J. A second function for pseudouridine synthases: A point mutant of RluD unable to form pseudouridines 1911, 1915, and 1917 in Escherichia coli 23S ribosomal RNA restores normal growth to an RluD-minus strain (2001), RNA, 7, 990-998.
[O’Connor 2011] O’Connor, M.; Gregory, S.T. Inactivation of the RluD pseudouridine synthase has minimal effects on growth and ribosome function in wild-type Escherichia coli and Salmonella enterica (2011), J. Bacteriol., 193, 154-162.
[Leppik 2017] Leppik, M.; Liiv, A.; Remme, J. Random pseuoduridylation in vivo reveals critical region of Escherichia coli 23S rRNA for ribosome assembly (2017), Nucleic Acids Res., 45, 6098-6108 .